EC 1.14.13.232: 6-methylpretetramide 4-monooxygenase

Reaction catalysed:
- 6-methylpretetramide + NADPH + O2 + 2 H(+) = 4-hydroxy-6-methylpretetramide + NADP(+) + H2O
Comments:
- The enzyme, characterized from the bacterium Streptomyces rimosus, participates in the biosynthesis of tetracycline antibiotics.
- That bacterium possesses two enzymes that can catalyze the reaction -OxyE is the main isozyme, while OxyL has a lower activity.
- OxyL is bifunctional, and its main function is EC 1.14.13.233.
Class: Oxidoreductases (EC 1.-.-.-) > Acting on paired donors, with incorporation or reduction of molecular oxygen. The oxygen incorporated need not be derived from O2 (EC 1.14.-.-) > With NADH or NADPH as one donor, and incorporation of one atom of oxygen (EC 1.14.13.-)
Rhea reactions: 6-methylpretetramide + NADPH + O2 + 2 H(+) = 4-hydroxy-6-methylpretetramide + NADP(+) + H2O (RHEA:50008)
Cofactors recorded on its proteins: FAD (2)
Pathways recorded on its proteins:
- Antibiotic biosynthesis; oxytetracycline biosynthesis (2)

Swiss-Prot proteins (2 in 1 organisms):
- Streptomyces rimosus: oxyE (Q3S8R0), oxyL (Q3S8Q4)
